PELI3 (pellino E3 ubiquitin protein ligase family member 3)
Homo sapiens, UbiBrowser, known E3 ligase substrates

E3 family: RING

Substrates (3):
- IRAK1 (interleukin 1 receptor associated kinase 1): PMID 12874243
- RIPK2 (receptor interacting serine/threonine kinase 2): Pellino3 ubiquitinates RIP2 and mediates Nod2-induced signaling and protective effects in colitis.; PMID 23892723
- TRAF6 (TNF receptor associated factor 6): PMID 23042151
